Kdm4c: innate immunity interactions
Curated in InnateDB. Organism: Mus musculus.

- Kdm4c interacts with Ifnb1 (transcriptional regulation; Ifnb1 dna). chromatin immunoprecipitation assay, embryonic fibroblast, PMID 24656046